MIBiG BGC0002821: leptochelin A, leptochelin B, leptochelin C

Organism: Leptothoe sp. LEGE 181152 (NCBI taxon 3042321)
Biosynthetic class: NRPS, Type I; PKS, Type I
Locus: JASATU010000003.1, positions 14135-86784. Evidence linking the locus to the compound: Homology-based prediction [doi:10.1021/jacs.4c05399]
Annotation: completeness complete, quality medium.

Compounds
- leptochelin A: structure evidence: NMR [doi:10.1021/jacs.4c05399]; MS/MS [doi:10.1021/jacs.4c05399]; Chemical derivatisation [doi:10.1021/jacs.4c05399]
- leptochelin B: structure evidence: NMR [doi:10.1021/jacs.4c05399]; MS/MS [doi:10.1021/jacs.4c05399]; Chemical derivatisation [doi:10.1021/jacs.4c05399]
- leptochelin C: structure evidence: NMR [doi:10.1021/jacs.4c05399]; MS/MS [doi:10.1021/jacs.4c05399]; Chemical derivatisation [doi:10.1021/jacs.4c05399]

Enzyme order: QGP82_01425->QGP82_01430->QGP82_01435->QGP82_01440->QGP82_01445->QGP82_01460 => leptochelin A; leptochelin B; leptochelin C [doi:10.1021/jacs.4c05399]

References: doi:10.1021/jacs.4c05399